SLAMF1 (Homo sapiens): relations recorded in PhosphoSitePlus

SLAMF1 has its phosphorylation controlled by FYN [PMID 11806999, 15315965, 18083107, 20090780, 21253578, 21394647 and 4 more]; LCK [PMID 11806999]; LYN [PMID 11806999, 15315965].